Organism: Homo sapiens
Source: miRTarBase
Content: experimentally tested microRNA to target interactions; genes are those of the organism named

Weak evidence from HITS-CLIP, PMID 19536157 (9):
- KLHDC10 (kelch domain containing 10)
- DLGAP3 (DLG associated protein 3)
- FNDC3B (fibronectin type III domain containing 3B)
- COA4 (cytochrome c oxidase assembly factor 4 homolog)
- SH3D19 (SH3 domain containing 19)
- JMJD4 (jumonji domain containing 4)
- FBXO31 (F-box protein 31)
- CRCP (CGRP receptor component)
- CUL4A (cullin 4A)

Weak evidence from HITS-CLIP, PMID 23313552 (7):
CEMIP2 CHST6 RBM23 TMEM184C TBXA2R PUM1 MCTS1

Weak evidence from HITS-CLIP, PMID 23706177 (2):
SF3A1, TRMO

Weak evidence from HITS-CLIP, PMID 23824327 (22):
ZBTB3 CD209 USH1G TMEM170A CEP43 NDUFB5 RYBP ANKRD42 KLHL27 SLC11A2 USP32 TBC1D15 CHAF1B TACO1 NF2 SREK1 F11R ACAP2 CLN8 UTP4 WDR73 KLHDC8A

Weak evidence from HITS-CLIP, PMID 24906430 (1):
- TANGO2 (transport and golgi organization 2 homolog)

Weak evidence from HITS-CLIP, PMID 27418678 (3):
OTULIN, SSBP2, ZNF730

Weak evidence from PAR-CLIP, HITS-CLIP, PMID 21572407 (1):
IRGQ

Weak evidence from PAR-CLIP, PMID 20371350 (5):
CCNY, CREB3L2, KCNB1, NPTX1, ZBTB18

Weak evidence from PAR-CLIP, PMID 21572407 (26):
RELCH, ALOX15, GUF1, DCUN1D3, WDR12, TMEM138, SLC25A43, ORC1, C18orf32, CRTC1, PPP6R3, GTF2B, ARHGAP18, RLIM, APOC3, ZNF43, CEP104, CDC50A, NUCKS1, CNBP, MPRIP, SEC23B, SYNJ2BP, FABP2, ERCC1,
RPL32

Weak evidence from PAR-CLIP, PMID 22012620 (7):
- HOXA13 (homeobox A13)
- WDR13 (WD repeat domain 13)
- PIGA (phosphatidylinositol glycan anchor biosynthesis class A)
- MTRNR2L7 (MT-RNR2 like 7 (pseudogene))
- N4BP1 (NEDD4 binding protein 1)
- AR (androgen receptor)
- MBL2 (mannose binding lectin 2)

Weak evidence from PAR-CLIP, PMID 22100165 (1):
- ARSL (arylsulfatase L)

Weak evidence from PAR-CLIP, PMID 22291592 (1):
- ZBTB20 (zinc finger and BTB domain containing 20)

Weak evidence from PAR-CLIP, PMID 23446348 (8):
PARP1, FERRY3, DCC, RAN, CALM1, KLHL36, PNISR, SATB2

Weak evidence from PAR-CLIP, PMID 23592263 (15):
ASH1L SIK1 TBC1D13 GPR75 SAMD10 UHMK1 GPRC5A FBLIM1 NUP153 DPM2 RETREG3 RIMOC1 SPRED1 MAP3K9 TPM4

Weak evidence from PAR-CLIP, PMID 24398324 (3):
- KIAA1191 (KIAA1191)
- TRIM37 (tripartite motif containing 37)
- ZNF12 (zinc finger protein 12)

Weak evidence from PAR-CLIP, PMID 26701625 (7):
MIER1 NCAPH NPM1 PEX26 PLEKHB2 PSMG4 ZNF460

Weak evidence from PAR-CLIP, PMID 27292025 (17):
PXMP4, DDX52, STEAP2, PPFIBP1, NDUFS7, TMEM65, C6orf141, KIF5B, PDF, FOXJ3, WASF2, DSEL, RHPN2, B3GALNT2, FUS, ZBTB34, OCIAD2

microRNA: hsa-miR-4696
